SynGO synapse annotation of Rpl10a
Organism: Mus musculus
Type: Gene Ontology causal activity model
Rationale: 11/5/2018 Pim rule: NAS_CPLX_2 rationale: Polyribosomes are present in dendritic spines (PMID:12165474, electron microscopy). The ribosome is the central holoenzyme in the process of "translation (GO:0006412)". RL10A is a generally accepted constituent of the ribosome that together with other ribosomal subunits contributes to the intrinsic activity of the ribosomal complex.. No functions of RL10A are known independent from the ribosomal complex. Inference to term "translation (GO:0006412)" occurs_in "postsynapse (GO:0098794:)" is trivial. C_ref CC: PMID:12165474 (dendritic spine head) P_inf CC: SynGO ID #632 P_inf CC additional: - Collins et al.(2006), PMID:16635246, consensus, prep:psd - Distler et al.(2014), PMID:25211037, Table S1, prep:synapse Complex membership: RL10A protein is a fixed member of the 60S ribosomal subunit complex. - Shown in crystal structure (PMID:28138070, see Fig.1, name: L1-stalk) - GO annotations to "structural constituent of ribosome (GO:0003735)" (ISO and IEA). Experimental description: Briefly adult mouse brains (2-16 months, 20 animals, 10 g wet weight) were homogenized ... p. 915

Annotated activities:
1. activity of Rpl10a [PMID 16452087]
   part of: translation at postsynapse [PMID 16452087]

Gene products: Rpl10a